Organism: Xanthomonas euvesicatoria pv. vesicatoria (strain 85-10) (Xanthomonas campestris pv. vesicatoria)

Sub-pathway: acetoacetate and fumarate from L-phenylalanine
Step 4 of 6: Homogentisate 1,2-dioxygenase, gene hmgA (XCV0484), UniProt Q3BYE8, EC 1.13.11.5
  homogentisate + O2 = 4-maleylacetoacetate + H(+) [RHEA:15449]
  Cofactors: Fe cation
  Evidence for the pathway: by sequence model

Pathway: L-phenylalanine degradation (amino-acid degradation) in Xanthomonas euvesicatoria pv. vesicatoria (strain 85-10) (Xanthomonas campestris pv. vesicatoria).
